# Thermozeaxanthin
KEGG compound C15983
Also called: Zeaxanthin glucoside ester

[Properties]
Formula: C53H78O8(CH2)n

[Reactions]
Thermocryptoxanthin <=> Thermozeaxanthin (R07579)
Zeaxanthin <=> Thermozeaxanthin (R07580)
Thermozeaxanthin <=> Thermobiszeaxanthin (R07581)

[Pathways]
Carotenoid biosynthesis (map00906)

[Classification]
Lipids > PR  Prenol lipids > PR01 Isoprenoids > PR0107 C40 isoprenoids (tetraterpenes)

[Comment]
Generic compound in reaction hierarchy
Thermozeaxanthin-13 (n=6)
Thermozeaxanthin-15 (n=8)
Thermozeaxanthin-17 (n=10)

[Cross-references]
PubChem: 47205296
